SoxR regulon
Alteromonadales bacterium TW-7, RegPrecise 3

Biological process: Superoxide stress response
Effector: Paraquat
Regulator family: MerR
Regulator locus tag: ATW7_01922
Regulog: SoxR - Alteromonadales
Regulator type: Transcription factor
Regulation mode: activator (repressor)
Size: 1 genes in 1 operons
Method: comparative genomics reconstruction; positions are relative to the first gene's start codon

Regulated operons:
- PF03358. Site: ACCTCAATATAACTTGAGGT at -58 (score 6.1). Genes: PF03358 (ATW7_01927): NADPH-dependent FMN reductase.
